sodium chromate(VI)
Rattus norvegicus, Comparative Toxicogenomics Database, MeSH C028982

Sodium chromate(VI) results in increased expression of protein:
- B2m (PMID 2202081)

Interactions in context:
- Carbon Monoxide inhibits the reaction [CYP1A1 protein results in increased reduction of sodium chromate(VI)] (PMID 1903091)
- Carbon Tetrachloride inhibits the reaction [CYP1A1 protein results in increased reduction of sodium chromate(VI)] (PMID 1903091)
- CYP1A1 protein binds to and results in increased reduction of sodium chromate(VI) (PMID 1903091)
- Carbon Monoxide inhibits the reaction [CYP2B1 protein results in increased reduction of sodium chromate(VI)] (PMID 1903091)
- Carbon Tetrachloride inhibits the reaction [CYP2B1 protein results in increased reduction of sodium chromate(VI)] (PMID 1903091)
- CYP2B1 protein results in increased reduction of sodium chromate(VI) (PMID 1903091)
- Carbon Monoxide inhibits the reaction [CYP2E1 protein results in increased reduction of sodium chromate(VI)] (PMID 1903091)
- Carbon Tetrachloride inhibits the reaction [CYP2E1 protein results in increased reduction of sodium chromate(VI)] (PMID 1903091)
- CYP2E1 protein binds to and results in increased reduction of sodium chromate(VI) (PMID 1903091)
